ecgonone synthase
Rhea reaction RHEA:85255

Enzyme classification: EC 1.14.14.194, ecgonone synthase
Equation: (S)-4-(1-methylpyrrolidin-2-yl)-3-oxobutanoate + reduced [NADPH--hemoprotein reductase] + O2 = (+)-ecgonone + oxidized [NADPH--hemoprotein reductase] + 2 H2O + H(+)
Left side:
- (S)-4-(1-methylpyrrolidin-2-yl)-3-oxobutanoate: CHEBI:234008; formula C9H15NO3, charge 0; SMILES C[NH+]1CCC[C@H]1CC(=O)CC(=O)[O-]
- reduced [NADPH--hemoprotein reductase]: GENERIC:11964; reactive part FMNH2 (CHEBI:57618)
- O2 [dioxygen]: CHEBI:15379; formula O2, charge 0; SMILES O=O
Right side:
- (+)-ecgonone [(+)-ecgonone zwitterion]: CHEBI:234007; formula C9H13NO3, charge 0; SMILES C[NH+]1[C@H]2CC[C@@H]1[C@@H](C(=O)[O-])C(=O)C2
- oxidized [NADPH--hemoprotein reductase]: GENERIC:11965; reactive part FMN (CHEBI:58210)
- H(+) [hydron]: CHEBI:15378; formula H, charge 1; SMILES [H+]
- 2 x H2O [water]: CHEBI:15377; formula H2O, charge 0; SMILES O
Reaction SMILES (left to right): C[NH+]1CCC[C@H]1CC(=O)CC(=O)[O-].CC1=C(C)C=C2C(=C1)NC1=C(NC(=O)NC1=O)N2C[C@H](O)[C@H](O)[C@H](O)COP(=O)([O-])[O-].O=O>>[H][C@]12CC[C@]([H])([C@@H](C(=O)[O-])C(=O)C1)[NH+]2C.CC1=C(C)C=C2C(=C1)/N=C1/C(=O)[N-]C(=O)N=C1N2C[C@H](O)[C@H](O)[C@H](O)COP(=O)([O-])[O-].[H]O[H].[H]O[H].[H+]
Status: approved, chemically balanced.
Cross-references: MetaCyc RXN-25187; KEGG R13495

Enzymes curated in Swiss-Prot (4 proteins, 4 organisms):
- Atropa belladonna (Belladonna) (Deadly nightshade): CYP82M3, Tropinone synthase (A0A3G4RHY7; physiological direction left-to-right; experimental; PMID:30538251, PMID:37068250)
- Erythroxylum coca (Coca plant): CYP81AN15, Ecgonone synthase (A0A9E9NIU8; physiological direction left-to-right; experimental; PMID:36442128)
- Erythroxylum novogranatense (Peruvian coca) (Erythroxylum coca var. novogranatense): CYP81AN15, Ecgonone synthase (A0A9E8M4C5; physiological direction left-to-right; experimental; PMID:36376019)
- Datura stramonium (Jimsonweed) (Common thornapple): CYP82M3, Tropinone synthase (A0A9Y1E1K8; physiological direction left-to-right; by similarity)

Literature: PMID:30538251, PMID:37068250, PMID:36376019
